Pathway figure: Hepatic methionine metabolism is closely linked to GSH synthesis
Paper: MicroRNA-mediated regulation of glutathione and methionine metabolism and its relevance for liver disease. Shelly C. Lu, et al. Free Radic Biol Med. ;100:66-72. PMC5749629, F2
Automatic matches of the figure's words to Homo sapiens gene names (unchecked): HLA-DRB1, BHMT, CBS

Caption: Hepatic methionine metabolism is closely linked to GSH synthesis. Nearly half of the daily intake of methionine is catabolized in the liver via methionine adenosyltransferase (MAT), generating S-adenosylmethionine (SAMe), the principal biological methyl donor that donates its methyl group to a large variety of acceptor molecules in reactions catalyzed by methyltransferases (MTs). Transmethylation produces S-adenosylhomocysteine (SAH), which is a potent inhibitor of all transmethylation reactions. SAH is hydrolyzed by SAH hydrolase, in a reversible reaction generating homocysteine and adenosine. The thermodynamics of SAH hydrolase favors biosynthesis rather than hydrolysis so that prompt removal of homocysteine and adenosine is required to prevent SAH accumulation. Homocysteine can be remethylated to form methionine or converted to cysteine (Cys) via the transsulfuration pathway, a two-step enzymatic process catalyzed by cystathionine β-synthase (CBS) and cystathionase (CSE), both requiring vitamin B6. Remethylation of homocysteine can occur via methionine synthase (MS), which requires folate and vitamin B12 and betaine homocysteine methyltransferase (BHMT), which requires betaine. The liver has the highest transsulfuration activity of all tissues, which allows methionine to be effectively utilized for GSH synthesis.
